The Phenylene Ethynylene Pore-forming Antimicrobial (PEPA) Family (TC 1.D.23)
============================================================

Transporter Classification Database family. Class 1: Channels/Pores; subclass 1.D: Non-Ribosomally Synthesized Channels.

Phenylene ethynylenes comprise a prototypical class of syntheic antimicrobial compounds that mimic antimicrobial peptides produced by eukaryotes and have broad-spectrum antimicrobial activity. Yang et al. (2008) showed that bacterial membrane permeation by these antimicrobials is cooperative and depends on the presence of negative intrinsic curvature lipids, such as phosphatidylethanolamine (PE). A PE-knockout mutant strain of Escherichia coli out-survives the wild type against membrane-active phenylene ethynylene antimicrobials, whereas the opposite is true when challenged with traditional metabolic antibiotics. PE alows efficient generation of the negative curvature required for circumferential barrel formation yielding of an induced membrane pore.

The reaction catalyzed by phenylene ethynylene is:

ions (in) ions (out)